Diagrammatic representation of the NFKB and NLRP3 inflammasome signaling pathway in ALD
Phytochemicals Targeting Inflammatory Pathways in Alcohol-Induced Liver Disease: A Mechanistic Review. Swati Tirunal Achary, et al. Pharmaceuticals (Basel). 2025 May;18(5). PMC12115344, F4

The diagrammatic representation of the NF-κB and NLRP3 inflammasome signaling pathway in ALD. Alcohol exposure increases intestinal permeability, facilitating the translocation of DAMPs and PAMPs into the liver, where they activate pattern recognition receptors, such as TLR4. This activation initiates downstream signaling cascades, including NF-κB activation and NLRP3 inflammasome assembly. Consequently, pro-inflammatory cytokines, such as IL-1β and TNF-α, are secreted, contributing to hepatic injury. Certain phytochemicals, including curcumin, artemisinin, and glabridin, have demonstrated the ability to modulate these pathways by inhibiting NF-κB translocation or NLRP3 inflammasome activation, thereby holding promise as potential therapeutic agents for ALD

Automatic matches of the figure's words to Homo sapiens gene names (unchecked): STS, PYCARD, NECTIN1, NR1I2, ATP6AP2, NLRP3, TNF, TLR1, TLR2, TLR3, TLR4, TLR5, TLR6, TLR7, TLR8, TLR9, TLR10, TNFRSF1A, CHUK, IKBKB, IKBKG, IKBKE, TBK1, NFKB1, IL1A, IL1B, IL18, FUT1
